GPR108 (G protein-coupled receptor 108)
Signalling relations curated in SPIKE. Organism: Homo sapiens.

- Interacts with: GLRA2 (IP) [PMID 16169070]; FXYD6 (IP) [PMID 16169070]; LRSAM1 (IP) [PMID 16169070, 16713569]